unknown isoflavone (cpd25790) in ModelSEED biochemistry

MetaCyc CPD-9715

Consumed in:
- unknown isoflavone <=> dalpatein 7-O-beta-D-apiofuranosyl-(1->6)-beta-D-glucopyranoside (rxn25408)
- unknown isoflavone <=> dalcochinin glucoside (rxn25409)
- unknown isoflavone <=> 7-beta-D-apiofuranosyl-(1->6)-beta-D-glucopyranosyloxy) isoflavonoid (rxn25410)